MNXR162827: Triacylglycerol acylhydrolase (16:1(9Z)/20:5(5Z,8Z,11Z,14Z,17Z)/20:5(5Z,8Z,11Z,14Z,17Z))

Reaction: 1,2-Diacyl-sn-glycerol(16:1(9Z)/20:5(5Z,8Z,11Z,14Z,17Z)) + (5Z,8Z,11Z,14Z,17Z)-eicosapentaenoate = Triacylglycerol (16:1(9Z)/20:5(5Z,8Z,11Z,14Z,17Z)/20:5(5Z,8Z,11Z,14Z,17Z)) + H2O
Not balanced or not checked.
Compounds:
- 1,2-Diacyl-sn-glycerol(16:1(9Z)/20:5(5Z,8Z,11Z,14Z,17Z)) (MNXM1091529; biggM:12dgr1619Z205n3)
- (5Z,8Z,11Z,14Z,17Z)-eicosapentaenoate (MNXM727959; chebi:58562), C20H29O2, charge -1, SMILES CC/C=C\C/C=C\C/C=C\C/C=C\C/C=C\CCCC(=O)[O-]
- Triacylglycerol (16:1(9Z)/20:5(5Z,8Z,11Z,14Z,17Z)/20:5(5Z,8Z,11Z,14Z,17Z)) (MNXM1094210; biggM:tag1619Z205n3205n3)
- H2O (WATER; mnx:WATER), H2O, charge 0, SMILES [H]O[H]

The same reaction in each source database:
- BiGG TAGAH_HDE_EPA_EPA_c (Triacylglycerol acylhydrolase (16:1(9Z)/20:5(5Z,8Z,11Z,14Z,17Z)/20:5(5Z,8Z,11Z,14Z,17Z))): H+ + Timnodonic acid C20:5, n-3 + 1,2-Diacyl-sn-glycerol(16:1(9Z)/20:5(5Z,8Z,11Z,14Z,17Z)) = H2O H2O + Triacylglycerol (16:1(9Z)/20:5(5Z,8Z,11Z,14Z,17Z)/20:5(5Z,8Z,11Z,14Z,17Z))
